demethylarginomycin (cpd33529) in ModelSEED biochemistry

formula C17H27N8O5, charge 1, mass 423.451; SMILES CC(CC[NH+]=C(N)N)[C@H]([NH3+])C(=O)N[C@H]1C=C[C@H](n2ccc(N)nc2=O)O[C@@H]1C(=O)[O-]; InChIKey WWCNUHLVSPMIOL-RWFKXLOKSA-O

MetaCyc CPD-17166

Formed in:
- ATP + 3-methylarginine + cytosinine <=> ADP + Phosphate + H+ + demethylarginomycin (rxn40926)
Consumed in:
- ATP + L-Leucine + demethylarginomycin <=> ADP + Phosphate + H+ + L-leucyl-demethylarginomycin (rxn46413)